Pathway figure: Tyrosine kinase-driven regulation of antiviral innate immune sensing
Paper: A Novel Tyrosine Kinase Axis in Innate Immune Signaling. Santanu Das, et al. Viruses. 2026 Jan;18(1). PMC12846334, F1
Possible Homo sapiens genes, matched automatically to the figure's text: TLR4, SYK, CGAS, EGFR, TLR9, LYN

Caption: Tyrosine kinase-driven regulation of antiviral innate immune sensing. Toll-like receptors (TLRs) located at the cell surface or on endosomal membranes require ligand-induced tyrosine phosphorylation on their cytoplasmic domains to activate intracellular signaling. Multiple tyrosine kinases, including Src-family kinases, Syk, and EGFR, phosphorylate specific TLR residues to regulate receptor activation, adaptor recruitment, and cytokine production. Syk and EGFR also phosphorylate STING, facilitating its trafficking and IRF3 activation during cytosolic DNA sensing. Our findings further identify scavenger receptors (SR-A) as upstream regulators that prime TLR9 activation by initiating a Lyn-Syk kinase cascade. The tyrosine kinase axis can also either directly or indirectly activate the Ser/Thr kinases to initiate the intracellular signaling pathway. Numbered steps indicate key biochemical events within these regulated kinase cascades
